Organism: Homo sapiens
Source: UniProt tissue, tissue

Members (4):
1. IGF2, INS-IGF2, OFD1, TSGA10

Category: Limb